Reactions and enzymes of one metabolic pathway
1. (6R)-L-erythro-5,6,7,8-tetrahydrobiopterin + NADP+ = (6R)-6-lactoyl-5,6,7,8-tetrahydropterin + NADPH + H+
   enzyme: no enzyme assigned
   note: natural substrates
   ids: MetaCyc RXN-8854
2. (6R)-6-lactoyl-5,6,7,8-tetrahydropterin + NADP+ = (6R)-6-pyruvoyl-5,6,7,8-tetrahydropterin + NADPH + H+
   enzyme: 6-pyruvoyltetrahydropterin 2'-reductase (EC 1.1.1.220)
   note: natural substrates
   ids: MetaCyc 1.1.1.220-RXN
3. GTP + H2O = formate + 7,8-dihydroneopterin 3'-triphosphate
   enzyme: GTP cyclohydrolase I (EC 3.5.4.16) [Homo sapiens GCH1; Mus musculus Gch1; Saccharomyces cerevisiae S288C FOL2; Escherichia coli K-12 folE; Arabidopsis thaliana GCH1; Bacillus subtilis subsp. subtilis str. 168 folE, folE2]
   note: four-step reaction (see R00428+R05046+R05048+R04639); natural substrates
   ids: KEGG R00424; MetaCyc GTP-CYCLOHYDRO-I-RXN; SABIO-RK 9177; BRENDA BR22737
4. 7,8-dihydroneopterin 3'-triphosphate = 6-pyruvoyl-5,6,7,8-tetrahydropterin + triphosphate
   enzyme: 6-pyruvoyltetrahydropterin synthase (EC 4.2.3.12) [Homo sapiens PTS; Mus musculus Pts]
   note: natural substrates
   ids: KEGG R04286; MetaCyc 4.2.3.12-RXN; SABIO-RK 9435; BRENDA BR48350
Gene names in square brackets are Swiss-Prot proteins with that EC number.

Pathway: erythro-tetrahydrobiopterin biosynthesis I (MetaCyc pathway; reactions matched in BKMS-react)